(4E)-9,11-dihydroxy-27-(4-hydroxyphenyl)-2,4-dimethyl-3-oxoheptacos-4-enoate (cpd33939) in ModelSEED biochemistry

formula C35H57O6, charge -1, mass 573.832; SMILES C/C(=C\CCC[C@@H](O)C[C@H](O)CCCCCCCCCCCCCCCCc1ccc(O)cc1)C(=O)C(C)C(=O)[O-]; InChIKey LELXAHHDNXXYGR-BHHMAVKCSA-M

Synonyms: C35-phenolcarboxyphthiodiolenone

MetaCyc CPD-18670

Formed in:
- H2O + phenolcarboxyphthiodiolenone-PpsAE-PKS <=> H+ + ACP + (4E)-9,11-dihydroxy-27-(4-hydroxyphenyl)-2,4-dimethyl-3-oxoheptacos-4-enoate (rxn43789)
Consumed in:
- H+ + (4E)-9,11-dihydroxy-27-(4-hydroxyphenyl)-2,4-dimethyl-3-oxoheptacos-4-enoate => CO2 + (4E,9R,11R)-9,11-dihydroxy-27-(4-hydroxyphenyl)-4-methylheptacos-4-en-3-one (rxn42098)